Kinetic measurements of one enzymatic reaction
Bacillus sp.: quorum-quenching N-acyl-homoserine lactonase (EC 3.1.1.81), aiiA (Q9L8R8). Source: Specificity and enzyme kinetics of the quorum-quenching N-Acyl homoserine lactone lactonase (AHL-lactonase) (PMID 14734559).
  - forward direction; rate law Michaelis-Menten; recombinant; pH 7.4, 22 °C; concentration(N-(3-Oxooctanoyl)homoserine lactone) 0.0003 to 0.02 M, kcat/Km(N-(3-Oxooctanoyl)homoserine lactone) 9720 M^-1 s^-1, kcat 22.17 s^-1, concentration(unknown compound) 1e-06 M, Km(N-(3-Oxooctanoyl)homoserine lactone) 0.00228 M
  - forward direction

Reaction: H2O + N-(3-Oxooctanoyl)homoserine lactone <-> N-(3-Oxooctanoyl)-L-homoserine (SABIO-RK)
MetaNetX Reaction: MNXR116291
MetaCyc Reaction: RXN-10047